# lipoyl:hydroperoxide oxidoreductase
KEGG reaction R12602

[Equation]
[Protein]-N6-[(R)-dihydrolipoyl]-L-lysine + ROOH <=> Protein N6-(lipoyl)lysine + H2O + ROH

[Compounds]
  H2O (C00001, H2O)
  ROH (C01335, HOR)
  ROOH (C15498, HO2R)
  Protein N6-(lipoyl)lysine (C16237, C8H14NOS2R)
  [Protein]-N6-[(R)-dihydrolipoyl]-L-lysine (C16832, C8H16NOS2R)

[Substrate-product pairs]
  Protein N6-(lipoyl)lysine / [Protein]-N6-[(R)-dihydrolipoyl]-L-lysine (RC00583)

[Enzymes]
  lipoyl-dependent peroxiredoxin (EC 1.11.1.28)
